1,8-diazacyclotetradecane-2,9-dione lactamhydrolase
KEGG reaction R03448

Equation
1,8-Diazacyclotetradecane-2,9-dione + H2O <=> N-(6-Aminohexanoyl)-6-aminohexanoate

Compounds
H2O (C00001, H2O)
N-(6-Aminohexanoyl)-6-aminohexanoate (C01255, C12H24N2O3)
1,8-Diazacyclotetradecane-2,9-dione (C04277, C12H22N2O2)

Substrate-product pairs
N-(6-Aminohexanoyl)-6-aminohexanoate / 1,8-Diazacyclotetradecane-2,9-dione (RC00931)

Pathways
Caprolactam degradation (map00930)
Microbial metabolism in diverse environments (map01120)

Enzymes
6-aminohexanoate-cyclic-dimer hydrolase (EC 3.5.2.12)

Orthologs
6-aminohexanoate-cyclic-dimer hydrolase (nylA, K01471)

Cross-references
RHEA: 16228
